Category: Exosomes (part 1 of 3)
Organism: Homo sapiens
Source: Vesiclepedia, vesicle

Members (10278):
2, A1BG, A1CF, A2M, A2ML1, AAAS, AACS, AAK1, AAMDC, AAMP, AAR2, AARD, AARS1, AARS2, AARSD1, AASDH, AASDHPPT, AASS, AATF, AATK, ABAT, ABCA1, ABCA12, ABCA13, ABCA3, ABCA4, ABCA5, ABCA7, ABCA8, ABCA9, ABCB1, ABCB11, ABCB4, ABCB5, ABCB6, ABCB8, ABCC1, ABCC10, ABCC11, ABCC12, ABCC2, ABCC3, ABCC4, ABCC5, ABCC6, ABCC9, ABCD1, ABCD2, ABCD3, ABCD4
ABCE1, ABCF1, ABCF2, ABCF3, ABCG1, ABCG2, ABCG4, ABHD10, ABHD11, ABHD12, ABHD14A, ABHD14B, ABHD17A, ABHD17B, ABHD17C, ABHD2, ABHD8, ABI1, ABI2, ABI3, ABI3BP, ABL2, ABLIM1, ABO, ABR, ABRACL, ABRAXAS2, ABT1, ABTB1, ABTB3, ACAA1, ACAA2, ACACA, ACACB, ACAD8, ACAD9, ACADM, ACADS, ACADSB, ACADVL, ACAN, ACAP1, ACAP2, ACAP3, ACAT1, ACAT2, ACBD3, ACBD7, ACCS, ACD
ACE, ACE2, ACHE, ACIN1, ACLY, ACMSD, ACO1, ACO2, ACOD1, ACOT1, ACOT11, ACOT13, ACOT7, ACOT9, ACOX1, ACOX3, ACOXL, ACP1, ACP2, ACP3, ACP5, ACP6, ACR, ACSF2, ACSF3, ACSL1, ACSL3, ACSL4, ACSL5, ACSL6, ACSM1, ACSM2A, ACSM6, ACSS2, ACTA1, ACTA2, ACTB, ACTBL2, ACTC1, ACTG1, ACTG2, ACTL6A, ACTL6B, ACTL7B, ACTN1, ACTN2, ACTN3, ACTN4, ACTR10, ACTR1A
ACTR1B, ACTR2, ACTR3, ACTR3B, ACTR3C, ACTR5, ACTR8, ACVR1, ACVR1B, ACVR2B, ACVRL1, ACY1, ACY3, ACYP1, ADA, ADA2, ADAM10, ADAM11, ADAM12, ADAM15, ADAM17, ADAM18, ADAM2, ADAM21, ADAM22, ADAM23, ADAM29, ADAM30, ADAM32, ADAM33, ADAM7, ADAM8, ADAM9, ADAMTS1, ADAMTS10, ADAMTS12, ADAMTS13, ADAMTS15, ADAMTS16, ADAMTS18, ADAMTS19, ADAMTS2, ADAMTS20, ADAMTS3, ADAMTS4, ADAMTS5, ADAMTS6, ADAMTS7, ADAMTS8, ADAMTS9
ADAMTSL1, ADAMTSL2, ADAMTSL3, ADAMTSL4, ADAR, ADCK5, ADCY1, ADCY10, ADCY2, ADCY3, ADCY4, ADCY5, ADCY6, ADCY7, ADCY8, ADCY9, ADCYAP1, ADD1, ADD2, ADD3, ADGB, ADGRA1, ADGRB1, ADGRB3, ADGRE1, ADGRE2, ADGRE5, ADGRF1, ADGRF5, ADGRG1, ADGRG2, ADGRG4, ADGRL1, ADGRL2, ADGRL3, ADGRV1, ADH1A, ADH1C, ADH4, ADH5, ADH6, ADH7, ADHFE1, ADI1, ADIPOQ, ADIRF, ADK, ADNP, ADNP2, ADO
ADORA3, ADPGK, ADPRH, ADPRS, ADRA2C, ADRB2, ADRB3, ADRM1, ADSL, ADSS1, ADSS2, AEBP1, AFAP1, AFAP1L2, AFDN, AFF3, AFF4, AFG2A, AFG2B, AFG3L2, AFM, AFMID, AFP, AGA, AGAP2, AGAP3, AGAP5, AGBL1, AGBL3, AGBL5, AGER, AGFG2, AGK, AGL, AGMAT, AGO1, AGO2, AGPAT1, AGPAT3, AGPS, AGR2, AGR3, AGRN, AGT, AGTPBP1, AGTRAP, AHCTF1, AHCY, AHCYL1, AHCYL2
AHDC1, AHI1, AHNAK, AHNAK2, AHR, AHRR, AHSA1, AHSG, AIDA, AIF1L, AIFM1, AIFM2, AIFM3, AIMP1, AIMP2, AIP, AIRE, AJAP1, AK1, AK2, AK4, AKAP1, AKAP11, AKAP12, AKAP13, AKAP14, AKAP3, AKAP4, AKAP5, AKAP7, AKAP8, AKAP9, AKNA, AKR1A1, AKR1B1, AKR1B10, AKR1B15, AKR1C1, AKR1C2, AKR1C3, AKR1C4, AKR1D1, AKR1E2, AKR7A2, AKR7A3, AKR7L, AKT1, AKT2, ALAD, ALB
ALCAM, ALDH16A1, ALDH18A1, ALDH1A1, ALDH1A2, ALDH1A3, ALDH1B1, ALDH1L1, ALDH1L2, ALDH2, ALDH3A1, ALDH3A2, ALDH3B1, ALDH5A1, ALDH6A1, ALDH7A1, ALDH8A1, ALDH9A1, ALDOA, ALDOB, ALDOC, ALG1, ALG13, ALG6, ALK, ALKAL1, ALKBH1, ALKBH5, ALMS1, ALOX12, ALOX12B, ALOX15, ALOX15B, ALOX5, ALPG, ALPI, ALPK2, ALPK3, ALPL, ALPP, ALS2CL, ALX1, ALYREF, AMBP, AMER1, AMH, AMIGO1, AMIGO2, AMMECR1, AMN
AMOT, AMOTL2, AMPD2, AMPD3, AMY1A, AMY1B, AMY1C, AMY2A, AMY2B, AMZ1, AMZ2, ANAPC1, ANAPC2, ANAPC4, ANAPC5, ANAPC7, ANG, ANGPT1, ANGPTL1, ANGPTL2, ANGPTL3, ANGPTL4, ANGPTL6, ANGPTL7, ANK1, ANK2, ANK3, ANKAR, ANKDD1B, ANKFY1, ANKHD1, ANKIB1, ANKLE1, ANKLE2, ANKRD1, ANKRD11, ANKRD12, ANKRD13A, ANKRD13B, ANKRD16, ANKRD17, ANKRD2, ANKRD20A1, ANKRD20A4P, ANKRD24, ANKRD26, ANKRD28, ANKRD29, ANKRD30A, ANKRD30B
ANKRD31, ANKRD34B, ANKRD35, ANKRD36, ANKRD36B, ANKRD39, ANKRD44, ANKRD46, ANKRD50, ANKRD52, ANKRD53, ANKRD55, ANKRD62, ANKRD7, ANKS1A, ANKS6, ANKUB1, ANLN, ANO1, ANO2, ANO3, ANO4, ANO6, ANO7, ANO8, ANO9, ANOS1, ANP32A, ANP32B, ANP32D, ANP32E, ANPEP, ANTKMT, ANTXR1, ANTXR2, ANXA1, ANXA10, ANXA11, ANXA13, ANXA2, ANXA2P2, ANXA3, ANXA4, ANXA5, ANXA6, ANXA7, ANXA8, ANXA8L1, ANXA9, AOC1
AOC3, AOX1, AP1B1, AP1G1, AP1G2, AP1M1, AP1M2, AP1S1, AP1S2, AP2A1, AP2A2, AP2B1, AP2M1, AP2S1, AP3B1, AP3B2, AP3D1, AP3M1, AP3S1, AP3S2, AP4M1, AP5B1, AP5Z1, APAF1, APBB1IP, APBB3, APC, APC2, APCDD1, APCDD1L, APCS, APEH, APEX1, APEX2, APH1A, API5, APLN, APLP1, APLP2, APMAP, APOA1, APOA2, APOA4, APOA5, APOB, APOBEC2, APOBEC3A, APOBEC3B, APOBEC3C, APOBEC3F
APOBEC3G, APOBEC3H, APOBEC4, APOC1, APOC2, APOC3, APOC4, APOD, APOE, APOF, APOH, APOL1, APOL2, APOM, APP, APPBP2, APPL1, APPL2, APRT, APTX, AQP1, AQP2, AQP3, AQP5, AQP6, AQP7, AQP9, AQR, AR, ARAF, ARAP1, ARAP2, ARAP3, ARC, ARCN1, AREG, ARF1, ARF3, ARF4, ARF5, ARF6, ARFGEF1, ARFGEF2, ARFGEF3, ARFIP1, ARFIP2, ARFRP1, ARG1, ARGLU1, ARHGAP1
ARHGAP10, ARHGAP12, ARHGAP15, ARHGAP17, ARHGAP18, ARHGAP20, ARHGAP21, ARHGAP22, ARHGAP23, ARHGAP24, ARHGAP25, ARHGAP26, ARHGAP27, ARHGAP29, ARHGAP30, ARHGAP32, ARHGAP33, ARHGAP35, ARHGAP36, ARHGAP39, ARHGAP4, ARHGAP45, ARHGAP5, ARHGAP6, ARHGAP8, ARHGAP9, ARHGDIA, ARHGDIB, ARHGEF1, ARHGEF10, ARHGEF10L, ARHGEF11, ARHGEF12, ARHGEF16, ARHGEF17, ARHGEF18, ARHGEF19, ARHGEF2, ARHGEF26, ARHGEF33, ARHGEF37, ARHGEF39, ARHGEF40, ARHGEF6, ARHGEF7, ARID1A, ARID1B, ARID2, ARID4A, ARID4B
ARID5B, ARIH1, ARL1, ARL11, ARL13B, ARL15, ARL2, ARL3, ARL6, ARL6IP1, ARL6IP5, ARL8A, ARL8B, ARMC3, ARMC5, ARMC6, ARMC8, ARMC9, ARMCX1, ARMCX2, ARMCX3, ARMCX5, ARMH1, ARMH3, ARMS2, ARMT1, ARNT, ARNT2, ARPC1A, ARPC1B, ARPC2, ARPC3, ARPC4, ARPC5, ARPC5L, ARPIN, ARPP19, ARR3, ARRB1, ARRB2, ARRDC1, ARRDC3, ARSA, ARSB, ARSD, ARSF, ARSG, ARSJ, ARSK, ARSL
ART3, ART4, ARVCF, ARX, ASAH1, ASAH2, ASAP1, ASAP2, ASB18, ASB6, ASCC2, ASCC3, ASH1L, ASH2L, ASIC4, ASL, ASMTL, ASNS, ASPA, ASPDH, ASPG, ASPH, ASPHD1, ASPM, ASPN, ASPRV1, ASPSCR1, ASRGL1, ASS1, ASTL, ASTN1, ASTN2, ASXL1, ASXL2, ASXL3, ASZ1, ATAD2, ATAD2B, ATAD3A, ATAD3B, ATAD3C, ATAD5, ATF7IP, ATG10, ATG13, ATG16L1, ATG2A, ATG2B, ATG3, ATG4B
ATG4D, ATG7, ATG9A, ATIC, ATL1, ATL2, ATL3, ATMIN, ATOH1, ATOH8, ATOX1, ATP10A, ATP10D, ATP11A, ATP11B, ATP11C, ATP12A, ATP13A1, ATP13A3, ATP13A4, ATP1A1, ATP1A2, ATP1A3, ATP1A4, ATP1B1, ATP1B3, ATP2A1, ATP2A2, ATP2A3, ATP2B1, ATP2B2, ATP2B3, ATP2B4, ATP2C1, ATP2C2, ATP4A, ATP4B, ATP5F1A, ATP5F1B, ATP5F1C, ATP5F1D, ATP5ME, ATP5MF, ATP5MG, ATP5MK, ATP5PB, ATP5PD, ATP5PO, ATP6AP1, ATP6AP2
ATP6V0A1, ATP6V0A2, ATP6V0A4, ATP6V0C, ATP6V0D1, ATP6V0D2, ATP6V1A, ATP6V1B1, ATP6V1B2, ATP6V1C1, ATP6V1C2, ATP6V1D, ATP6V1E1, ATP6V1E2, ATP6V1F, ATP6V1G1, ATP6V1G2, ATP6V1G3, ATP6V1H, ATP7A, ATP7B, ATP8A1, ATP8B1, ATP8B3, ATP9A, ATP9B, ATPAF2, ATR, ATRAID, ATRIP, ATRN, ATRNL1, ATRX, ATXN1, ATXN10, ATXN1L, ATXN2, ATXN2L, ATXN3, ATXN7L1, AUP1, AURKA, AURKAIP1, AURKB, AURKC, AUTS2, AVIL, AVPR2, AWAT2, AXDND1
AXIN1, AXIN2, AXL, AZGP1, AZU1, B2M, B3GALNT1, B3GAT3, B3GLCT, B3GNT2, B3GNT4, B3GNT5, B3GNT7, B3GNT8, B4GALNT3, B4GALT1, B4GALT2, B4GALT3, B4GALT4, B4GALT5, B4GALT7, B4GAT1, BABAM1, BABAM2, BACE2, BACH2, BAG1, BAG2, BAG3, BAG5, BAG6, BAHCC1, BAIAP2, BAIAP2L1, BAIAP2L2, BAIAP3, BANF1, BARD1, BARHL2, BASP1, BATF2, BAX, BAZ1A, BAZ1B, BAZ2B, BBC3, BBOX1, BBS1, BBS10, BBS2
BBS4, BBS9, BBX, BCAM, BCAN, BCAP29, BCAP31, BCAR3, BCAS1, BCAS2, BCAS3, BCAT1, BCCIP, BCHE, BCKDHB, BCL11A, BCL2, BCL2L1, BCL2L12, BCL3, BCL6, BCL6B, BCL9, BCL9L, BCLAF1, BCOR, BCORL1, BCR, BCS1L, BDH1, BDH2, BDKRB2, BDNF, BDP1, BECN1, BEGAIN, BEND4, BEND5, BEND7, BGLAP, BGN, BHLHA9, BHLHE41, BHMT, BHMT2, BICC1, BICD1, BICDL1, BICDL2, BICRA
BID, BIN1, BIN2, BIN3, BIRC2, BIRC3, BIRC6, BLK, BLM, BLMH, BLNK, BLOC1S1, BLOC1S5, BLTP1, BLVRA, BLVRB, BMAL1, BMAL2, BMP1, BMP15, BMP2K, BMP3, BMP4, BMP7, BMP8B, BMPR1A, BMPR1B, BMPR2, BMS1, BMX, BNC1, BNC2, BNIP1, BNIP5, BNIPL, BOC, BOD1L1, BOK, BOLA1, BOLA2, BOLA3, BOP1, BORCS6, BPGM, BPI, BPIFA1, BPIFA2, BPIFB1, BPIFB2, BPNT1
BPNT2, BPTF, BRAF, BRAP, BRAT1, BRCA1, BRCA2, BRCC3, BRD1, BRD2, BRD3, BRD4, BRD9, BRF1, BRI3, BRI3BP, BRIX1, BRK1, BRMS1, BROX, BRPF1, BRSK1, BRSK2, BRWD1, BSG, BSN, BSPH1, BSPRY, BST1, BST2, BTAF1, BTBD18, BTBD7, BTBD8, BTD, BTF3, BTF3L4, BTG1, BTG2, BTG3, BTK, BTLA, BTN1A1, BTN2A1, BTN3A2, BTN3A3, BTNL2, BUB1B, BUB3, BYSL
BZW1, BZW2, C10orf90, C10orf95, C11orf24, C11orf52, C11orf54, C11orf68, C12orf56, C12orf57, C15orf39, C16orf54, C16orf87, C16orf89, C16orf90, C17orf107, C17orf50, C17orf75, C18orf63, C19orf18, C19orf44, C1GALT1C1, C1QA, C1QB, C1QBP, C1QC, C1QTNF1, C1QTNF2, C1QTNF3, C1QTNF4, C1QTNF5, C1R, C1RL, C1S, C1orf159, C1orf162, C1orf167, C1orf174, C1orf216, C1orf226, C1orf74, C1orf87, C2, C20orf96, C22orf15, C22orf42, C2CD2L, C2CD4B, C2CD5, C2orf74
C3, C3orf18, C4A, C4B, C4BPA, C4BPB, C5, C5AR1, C5orf24, C5orf46, C6, C6orf118, C6orf120, C6orf132, C6orf163, C6orf62, C7, C8A, C8B, C8G, C8orf33, C9, C9orf163, C9orf78, CA1, CA12, CA2, CA3, CA4, CA5B, CA6, CA9, CAB39, CAB39L, CABIN1, CABP1, CACHD1, CACNA1A, CACNA1B, CACNA1C, CACNA1D, CACNA1F, CACNA1G, CACNA1H, CACNA1S, CACNA2D1, CACNA2D2, CACNA2D3, CACNA2D4, CACNB1
CACNB2, CACNB4, CACNG6, CACNG8, CACYBP, CAD, CADM1, CADM2, CADM4, CADPS, CADPS2, CAGE1, CALB1, CALB2, CALCOCO2, CALCRL, CALD1, CALHM2, CALHM5, CALM1, CALM2, CALM3, CALML3, CALML4, CALML5, CALR, CALU, CAMK1, CAMK1G, CAMK2D, CAMK2G, CAMK4, CAMKK2, CAMLG, CAMP, CAMSAP1, CAMSAP2, CAMTA1, CAND1, CAND2, CANT1, CANX, CAP1, CAP2, CAPG, CAPN1, CAPN10, CAPN15, CAPN2, CAPN3
CAPN5, CAPN6, CAPN7, CAPNS1, CAPNS2, CAPRIN1, CAPS, CAPS2, CAPSL, CAPZA1, CAPZA2, CAPZB, CARD11, CARD19, CARD6, CARD9, CARHSP1, CARM1, CARMIL1, CARMIL2, CARMIL3, CARNS1, CARS1, CARS2, CASK, CASKIN1, CASKIN2, CASP1, CASP14, CASP2, CASP3, CASP4, CASP5, CASP6, CASP8, CASP8AP2, CASP9, CASS4, CAST, CASTOR1, CASZ1, CAT, CATSPER4, CATSPERD, CAV1, CAV2, CAV3, CAVIN1, CAVIN2, CBFA2T2
CBFA2T3, CBFB, CBL, CBLB, CBLIF, CBLL2, CBLN1, CBR1, CBR3, CBS, CBX1, CBX2, CBX3, CBX5, CBX6, CBX7, CBX8, CC2D1A, CC2D1B, CC2D2A, CCAR1, CCAR2, CCBE1, CCDC106, CCDC110, CCDC117, CCDC12, CCDC120, CCDC121, CCDC122, CCDC127, CCDC136, CCDC137, CCDC14, CCDC142, CCDC144A, CCDC146, CCDC152, CCDC154, CCDC158, CCDC170, CCDC171, CCDC175, CCDC18, CCDC191, CCDC198, CCDC22, CCDC25, CCDC28A, CCDC30
CCDC33, CCDC40, CCDC47, CCDC50, CCDC51, CCDC57, CCDC6, CCDC60, CCDC62, CCDC65, CCDC66, CCDC69, CCDC7, CCDC73, CCDC74A, CCDC74B, CCDC78, CCDC80, CCDC81, CCDC85A, CCDC86, CCDC88A, CCDC88B, CCDC88C, CCDC89, CCDC91, CCDC93, CCHCR1, CCL11, CCL15, CCL2, CCL20, CCL28, CCL3L1, CCL5, CCL7, CCM2, CCN1, CCN2, CCN3, CCN5, CCNA1, CCNB1, CCNB3, CCNDBP1, CCNE2, CCNH, CCNL1, CCNL2, CCNY
CCNYL1, CCP110, CCPG1, CCR1, CCR10, CCR4, CCR5, CCR7, CCRL2, CCS, CCSER1, CCT2, CCT3, CCT4, CCT5, CCT6A, CCT6B, CCT7, CCT8, CCZ1, CCZ1B, CD101, CD109, CD14, CD151, CD163, CD163L1, CD164, CD177, CD180, CD19, CD1A, CD1B, CD1C, CD2, CD200, CD200R1, CD207, CD209, CD22, CD226, CD24, CD247, CD248, CD27, CD274, CD276, CD28, CD2AP, CD2BP2
CD300A, CD300LG, CD320, CD33, CD34, CD36, CD37, CD38, CD3D, CD3E, CD3G, CD4, CD40, CD40LG, CD44, CD46, CD47, CD48, CD5, CD53, CD55, CD58, CD59, CD5L, CD6, CD63, CD68, CD69, CD70, CD72, CD74, CD79A, CD79B, CD80, CD81, CD82, CD83, CD84, CD86, CD8A, CD8B, CD9, CD96, CD99, CD99L2, CDADC1, CDAN1, CDC123, CDC16, CDC20
CDC20B, CDC23, CDC25A, CDC25B, CDC25C, CDC26, CDC27, CDC37, CDC42, CDC42BPA, CDC42BPB, CDC42BPG, CDC42SE1, CDC42SE2, CDC5L, CDC6, CDC73, CDCA2, CDCA3, CDCA7L, CDCA8, CDCP1, CDH1, CDH10, CDH11, CDH13, CDH15, CDH16, CDH17, CDH19, CDH2, CDH20, CDH22, CDH23, CDH3, CDH4, CDH5, CDH6, CDH7, CDH9, CDHR2, CDHR3, CDHR4, CDHR5, CDIPT, CDK1, CDK11A, CDK11B, CDK12, CDK13
CDK14, CDK15, CDK16, CDK17, CDK18, CDK19, CDK2, CDK3, CDK4, CDK5, CDK5R2, CDK5RAP2, CDK5RAP3, CDK6, CDK9, CDKL1, CDKL2, CDKL4, CDKL5, CDKN2A, CDKN2B, CDR2, CDS1, CDS2, CDSN, CDV3, CDY1, CDY2A, CDYL, CEACAM1, CEACAM5, CEACAM6, CEACAM7, CEACAM8, CEBPE, CEL, CELA1, CELA2B, CELF1, CELF2, CELF6, CELSR1, CELSR2, CELSR3, CEMIP, CEMIP2, CENPE, CENPF, CENPH, CENPO
CENPT, CENPV, CEP104, CEP128, CEP135, CEP152, CEP162, CEP164, CEP170, CEP250, CEP290, CEP350, CEP43, CEP55, CEP63, CEP97, CER1, CERCAM, CERS1, CERT1, CES1, CES2, CES3, CETN2, CETN3, CETP, CFAP100, CFAP161, CFAP20, CFAP206, CFAP210, CFAP221, CFAP251, CFAP298, CFAP337, CFAP410, CFAP44, CFAP45, CFAP46, CFAP47, CFAP53, CFAP58, CFAP61, CFAP69, CFAP70, CFAP77, CFAP91, CFB, CFD, CFH
CFHR1, CFHR2, CFHR3, CFHR5, CFI, CFL1, CFL2, CFP, CFTR, CGB2, CGB7, CGN, CGNL1, CGRRF1, CHADL, CHAMP1, CHAT, CHCHD3, CHD1, CHD1L, CHD2, CHD3, CHD4, CHD5, CHD6, CHD7, CHD8, CHD9, CHDH, CHERP, CHGA, CHGB, CHI3L1, CHIC1, CHID1, CHIT1, CHKA, CHKB, CHL1, CHLSN, CHM, CHML, CHMP1A, CHMP1B, CHMP2A, CHMP2B, CHMP3, CHMP4A, CHMP4B, CHMP4C
CHMP5, CHMP6, CHMP7, CHN1, CHORDC1, CHP1, CHPF2, CHRD, CHRDL1, CHRDL2, CHRM1, CHRM2, CHRM4, CHRNA10, CHRNA7, CHRNB1, CHRNG, CHST1, CHST11, CHST12, CHST14, CHST2, CHST3, CHSY3, CHTF18, CHTF8, CHUK, CIAO1, CIAO2A, CIAPIN1, CIB1, CIBAR1, CIC, CILK1, CILP, CILP2, CIMIP6, CIP2A, CIRBP, CIT, CITED1, CIZ1, CKAP2L, CKAP4, CKAP5, CKB, CKM, CKMT1A, CKMT2, CLASP1
CLASP2, CLC, CLCA1, CLCA2, CLCA4, CLCF1, CLCN1, CLCN2, CLCN3, CLCN4, CLCN5, CLCN6, CLCN7, CLCNKA, CLDN1, CLDN10, CLDN11, CLDN12, CLDN14, CLDN15, CLDN18, CLDN19, CLDN2, CLDN20, CLDN23, CLDN3, CLDN4, CLDN5, CLDN6, CLDN7, CLDN8, CLDN9, CLDND1, CLEC10A, CLEC11A, CLEC14A, CLEC16A, CLEC18A, CLEC18B, CLEC2B, CLEC3B, CLEC4A, CLEC4D, CLEC9A, CLGN, CLIC1, CLIC2, CLIC3, CLIC4, CLIC5
CLIC6, CLINT1, CLIP1, CLIP2, CLIP3, CLN3, CLN5, CLNK, CLNS1A, CLPP, CLPS, CLPTM1, CLPX, CLRN3, CLSPN, CLSTN1, CLSTN2, CLSTN3, CLTA, CLTB, CLTC, CLTCL1, CLTRN, CLU, CLUAP1, CLUH, CLVS2, CMAS, CMBL, CMIP, CMPK1, CMPK2, CMSS1, CMTM2, CMTM6, CMTM7, CMTR1, CMYA5, CNBD1, CNBP, CNDP2, CNFN, CNGA1, CNGB1, CNGB3, CNKSR1, CNKSR2, CNKSR3, CNN2, CNN3
CNNM2, CNNM3, CNNM4, CNOT1, CNOT10, CNOT11, CNOT2, CNOT6L, CNOT7, CNOT9, CNP, CNPY2, CNR1, CNR2, CNTFR, CNTLN, CNTN1, CNTN2, CNTN5, CNTN6, CNTNAP4, CNTNAP5, COA8, COASY, COBL, COBLL1, COCH, COG1, COG2, COG3, COG4, COG5, COG6, COG7, COL10A1, COL11A1, COL12A1, COL13A1, COL14A1, COL15A1, COL16A1, COL17A1, COL18A1, COL19A1, COL1A1, COL1A2, COL20A1, COL21A1, COL22A1, COL23A1
COL24A1, COL25A1, COL26A1, COL27A1, COL28A1, COL2A1, COL3A1, COL4A1, COL4A2, COL4A3, COL4A4, COL4A5, COL4A6, COL5A1, COL5A2, COL5A3, COL6A1, COL6A2, COL6A3, COL6A6, COL7A1, COL8A1, COL8A2, COL9A1, COL9A2, COLEC10, COLEC11, COLEC12, COLGALT1, COLGALT2, COLQ, COMMD10, COMMD2, COMMD3, COMMD4, COMMD5, COMMD9, COMP, COMT, COPA, COPB1, COPB2, COPE, COPG1, COPG2, COPS2, COPS3, COPS4, COPS5, COPS6
COPS7A, COPS7B, COPS8, COPS9, COPZ1, COQ3, COQ6, COQ8B, CORIN, CORO1A, CORO1B, CORO1C, CORO6, CORO7, COTL1, COX4I1, COX5A, COX5B, COX7A2, COX7B2, CP, CPA1, CPA3, CPA4, CPA5, CPAMD8, CPB1, CPB2, CPD, CPE, CPEB1, CPEB3, CPLANE1, CPLX1, CPM, CPN1, CPN2, CPNE1, CPNE2, CPNE3, CPNE4, CPNE5, CPNE6, CPNE7, CPNE8, CPNE9, CPO, CPOX, CPPED1, CPQ
CPS1, CPSF1, CPSF2, CPSF3, CPSF6, CPSF7, CPT1A, CPT2, CPTP, CPVL, CPXM2, CPZ, CR1, CR2, CRABP1, CRABP2, CRACR2A, CRADD, CRAMP1, CRB1, CRB2, CRB3, CRCT1, CREB3L1, CREB5, CREG1, CRHR2, CRIM1, CRIP2, CRIPT, CRISP3, CRISPLD1, CRISPLD2, CRK, CRKL, CRLF3, CRMP1, CRNKL1, CRNN, CROCC, CROT, CRP, CRTAC1, CRTAP, CRTC2, CRY1, CRY2, CRYAA, CRYAB, CRYBA1
CRYBA4, CRYBB1, CRYBB2, CRYBG1, CRYBG2, CRYBG3, CRYGD, CRYGS, CRYL1, CRYM, CRYZ, CRYZL1, CS, CSAD, CSDE1, CSE1L, CSF1, CSF1R, CSF2, CSF2RA, CSF3, CSF3R, CSGALNACT1, CSH1, CSK, CSKMT, CSMD1, CSMD2, CSMD3, CSN1S1, CSN2, CSN3, CSNK1A1, CSNK1A1L, CSNK1D, CSNK1E, CSNK1G1, CSNK1G2, CSNK1G3, CSNK2A1, CSNK2A2, CSNK2B, CSPG4, CSPG5, CSPP1, CSRNP1, CSRP1, CSRP2, CST1, CST3
CST4, CST5, CST6, CSTA, CSTB, CSTF1, CSTF2, CSTF3, CT45A2, CT45A3, CTAG1B, CTAG2, CTBP1, CTBP2, CTBS, CTC1, CTCFL, CTDNEP1, CTDP1, CTDSP1, CTDSPL, CTH, CTHRC1, CTIF, CTNNA1, CTNNA2, CTNNA3, CTNNAL1, CTNNB1, CTNND1, CTNND2, CTNS, CTPS1, CTPS2, CTR9, CTRL, CTSA, CTSB, CTSC, CTSD, CTSF, CTSG, CTSH, CTSL, CTSO, CTSS, CTSV, CTSZ, CTTN, CTTNBP2
CTTNBP2NL, CTU2, CUBN, CUEDC1, CUL1, CUL2, CUL3, CUL4A, CUL4B, CUL5, CUL7, CUL9, CUSTOS, CUTA, CUTC, CUX1, CUX2, CWC22, CWC25, CWC27, CWF19L1, CWF19L2, CXADR, CXCL1, CXCL12, CXCL16, CXCL2, CXCL3, CXCL5, CXCL8, CXCR2, CXCR4, CXCR5, CXXC1, CXXC4, CXXC5, CYB561, CYB561D2, CYB5A, CYB5B, CYB5R1, CYB5R2, CYB5R3, CYB5RL, CYBA, CYBB, CYBRD1, CYC1, CYCS, CYFIP1
CYFIP2, CYLC2, CYP17A1, CYP1A1, CYP1A2, CYP26C1, CYP27A1, CYP2A13, CYP2C9, CYP2D6, CYP2E1, CYP2F1, CYP2R1, CYP2S1, CYP3A5, CYP46A1, CYP4A11, CYP4F22, CYP51A1, CYP7B1, CYRIA, CYRIB, CYS1, CYSRT1, CYSTM1, CYTH1, CYTH2, CYTH3, CYTH4, D2HGDH, DAAM1, DAAM2, DAB2, DACT1, DAD1, DAG1, DAGLB, DAP3, DAPK1, DAPL1, DARS1, DARS2, DAXX, DAZAP1, DAZAP2, DBF4, DBF4B, DBH, DBI, DBN1
DBNL, DBT, DCAF1, DCAF15, DCAF17, DCAF6, DCAF7, DCBLD1, DCBLD2, DCC, DCD, DCDC1, DCDC2, DCHS1, DCHS2, DCK, DCLK1, DCLK2, DCLK3, DCLRE1A, DCLRE1B, DCN, DCP1A, DCPS, DCST1, DCSTAMP, DCT, DCTD, DCTN1, DCTN2, DCTN3, DCTN4, DCTPP1, DCUN1D1, DCUN1D2, DCUN1D3, DCUN1D4, DCX, DCXR, DDA1, DDAH1, DDAH2, DDB1, DDB2, DDC, DDI2, DDO, DDOST, DDR1, DDR2
DDRGK1, DDT, DDTL, DDX1, DDX10, DDX11, DDX17, DDX18, DDX19A, DDX19B, DDX20, DDX21, DDX23, DDX24, DDX27, DDX39A, DDX39B, DDX3X, DDX3Y, DDX4, DDX41, DDX42, DDX46, DDX47, DDX49, DDX5, DDX50, DDX51, DDX53, DDX6, DDX60, DDX60L, DECR1, DECR2, DEF6, DEFA1B, DEFA3, DEFB1, DEFB114, DEGS1, DEK, DENND1A, DENND1B, DENND2C, DENND2D, DENND4A, DENND4B, DENND4C, DENND5A, DENND5B
DENR, DEPDC1, DEPDC1B, DEPDC5, DERA, DERL1, DERL2, DES, DEUP1, DFFA, DGAT1, DGAT2L6, DGKA, DGKH, DGKI, DGKQ, DGKZ, DGLUCY, DHCR24, DHCR7, DHFR, DHRS1, DHRS11, DHRS2, DHRS3, DHRS4, DHRS7, DHRSX, DHX15, DHX16, DHX29, DHX30, DHX32, DHX34, DHX36, DHX37, DHX57, DHX58, DHX9, DIABLO, DIAPH1, DIAPH2, DIAPH3, DICER1, DIDO1, DIMT1, DIO3, DIP2A, DIP2B, DIP2C
DIPK1B, DIRAS2, DIS3, DKC1, DKK1, DKK2, DKK3, DKK4, DLAT, DLC1, DLD, DLG1, DLG2, DLG3, DLG4, DLG5, DLGAP1, DLGAP3, DLGAP4, DLK1, DLL1, DLL4, DLST, DMAP1, DMBT1, DMD, DMGDH, DMKN, DMPK, DMRT1, DMRTA2, DMWD, DMXL1, DMXL2, DNA2, DNAAF10, DNAAF5, DNAH1, DNAH10, DNAH11, DNAH12, DNAH14, DNAH2, DNAH3, DNAH5, DNAH6, DNAH7, DNAH8, DNAH9, DNAI2
DNAI3, DNAI7, DNAJA1, DNAJA2, DNAJA4, DNAJB1, DNAJB11, DNAJB14, DNAJB2, DNAJB3, DNAJB4, DNAJB6, DNAJB9, DNAJC1, DNAJC10, DNAJC11, DNAJC13, DNAJC14, DNAJC19, DNAJC2, DNAJC28, DNAJC3, DNAJC5, DNAJC6, DNAJC7, DNAJC8, DNAJC9, DNASE1, DNASE1L1, DNASE2, DNLZ, DNM1, DNM1L, DNM2, DNM3, DNMT1, DNMT3L, DNPEP, DNPH1, DNTT, DNTTIP1, DNTTIP2, DOCK1, DOCK10, DOCK11, DOCK2, DOCK3, DOCK4, DOCK5, DOCK6
DOCK7, DOCK8, DOCK9, DOHH, DOK2, DOK7, DONSON, DOP1A, DOP1B, DOT1L, DPAGT1, DPEP1, DPH5, DPM1, DPP10, DPP3, DPP4, DPP6, DPP7, DPP8, DPP9, DPPA4, DPT, DPY19L1, DPY19L2, DPY19L4, DPY30, DPYD, DPYS, DPYSL2, DPYSL3, DPYSL4, DPYSL5, DR1, DRAP1, DRC3, DRC7, DRD4, DRG1, DRG2, DRGX, DSC1, DSC2, DSC3, DSCAM, DSCAML1, DSE, DSG1, DSG2, DSG3
DSN1, DSP, DSPP, DST, DSTN, DSTYK, DTNB, DTX2, DTX3, DTX3L, DTX4, DTYMK, DUOX1, DUOX2, DUS3L, DUSP1, DUSP13A, DUSP13B, DUSP23, DUSP26, DUSP29, DUSP3, DUSP4, DUSP7, DUSP8, DUSP9, DUT, DUX1, DVL2, DYM, DYNC1H1, DYNC1I2, DYNC1LI1, DYNC1LI2, DYNC2H1, DYNC2I1, DYNLL1, DYNLL2, DYNLRB1, DYNLRB2, DYNLT1, DYRK2, DYRK3, DYRK4, DYSF, DZIP1, DZIP3, E2F3, EARS2, EBF2
EBNA1BP2, EBP, ECE1, ECE2, ECH1, ECHDC1, ECHDC3, ECHS1, ECI1, ECM1, ECM2, ECPAS, ECSCR, ECT2, EDA2R, EDAR, EDC3, EDC4, EDEM1, EDEM2, EDEM3, EDF1, EDIL3, EDN1, EDNRA, EDNRB, EEA1, EED, EEF1A1, EEF1A1P5, EEF1A2, EEF1AKMT1, EEF1B2, EEF1D, EEF1E1, EEF1G, EEF2, EEFSEC, EEIG1, EFCAB3, EFCAB5, EFCAB6, EFEMP1, EFEMP2, EFHB, EFHC1, EFHD1, EFHD2, EFL1, EFNA4
EFNA5, EFNB1, EFNB2, EFNB3, EFR3A, EFTUD2, EGF, EGFL6, EGFL7, EGFLAM, EGFR, EGLN2, EGR2, EHBP1, EHBP1L1, EHD1, EHD2, EHD3, EHD4, EHHADH, EHMT1, EHMT2, EI24, EIF1, EIF1AX, EIF1AY, EIF1B, EIF2A, EIF2AK1, EIF2AK2, EIF2AK4, EIF2B1, EIF2B2, EIF2B3, EIF2B4, EIF2B5, EIF2D, EIF2S1, EIF2S2, EIF2S3, EIF3A, EIF3B, EIF3C, EIF3CL, EIF3D, EIF3E, EIF3F, EIF3G, EIF3H, EIF3I
EIF3J, EIF3K, EIF3L, EIF3M, EIF4A1, EIF4A2, EIF4A3, EIF4B, EIF4E, EIF4E1B, EIF4ENIF1, EIF4G1, EIF4G2, EIF4G3, EIF4H, EIF5, EIF5A, EIF5A2, EIF5AL1, EIF5B, EIF6, EIPR1, ELAC1, ELAC2, ELANE, ELAPOR1, ELAPOR2, ELAVL1, ELAVL2, ELAVL3, ELAVL4, ELF2, ELL, ELMO1, ELMO2, ELMO3, ELN, ELOA, ELOA2, ELOB, ELOC, ELOVL1, ELP1, ELP2, ELP3, ELP4, ELSPBP1, EMB, EMC1, EMC2
EME2, EMG1, EMID1, EMILIN1, EMILIN2, EML2, EML3, EML4, EML5, EML6, EMP3, EMSY, EN1, EN2, ENAH, ENDOD1, ENDOU, ENG, ENGASE, ENO1, ENO2, ENO3, ENOPH1, ENOSF1, ENPEP, ENPP1, ENPP2, ENPP3, ENPP4, ENPP5, ENPP6, ENPP7, ENTPD1, ENTPD2, ENTPD3, ENTPD4, ENTPD6, ENTPD7, ENTPD8, ENTREP3, EOMES, EP300, EP400, EPAS1, EPB41, EPB41L1, EPB41L2, EPB41L3, EPB41L4A, EPB41L4B
EPB41L5, EPB42, EPC2, EPCAM, EPDR1, EPG5, EPHA1, EPHA10, EPHA2, EPHA3, EPHA4, EPHA5, EPHA6, EPHA7, EPHA8, EPHB1, EPHB2, EPHB3, EPHB4, EPHB6, EPHX1, EPHX2, EPM2A, EPM2AIP1, EPN1, EPN2, EPN3, EPO, EPPK1, EPRS1, EPS15, EPS15L1, EPS8, EPS8L1, EPS8L2, EPS8L3, EPX, ERAP1, ERAP2, ERBB2, ERBB3, ERBB4, ERBIN, ERC1, ERC2, ERCC2, ERCC3, ERCC4, ERCC5, ERCC6
ERCC6L, EREG, ERG, ERG28, ERGIC1, ERGIC2, ERH, ERI1, ERI2, ERLIN1, ERLIN2, ERMN, ERMP1, ERO1A, ERP29, ERP44, ERRFI1, ESAM, ESCO1, ESCO2, ESD, ESM1, ESPL1, ESPN, ESR1, ESRP1, ESRP2, ESS2, ESYT1, ESYT2, ESYT3, ETAA1, ETF1, ETFA, ETFB, ETHE1, ETS1, ETV1, EVA1B, EVC, EVI2A, EVI2B, EVI5, EVL, EVPL, EVPLL, EVX1, EVX2, EWSR1, EXD3
EXO1, EXOC1, EXOC2, EXOC3, EXOC3L4, EXOC4, EXOC5, EXOC6, EXOC6B, EXOC7, EXOC8, EXOSC1, EXOSC10, EXOSC2, EXOSC3, EXOSC4, EXOSC5, EXOSC6, EXOSC7, EXOSC9, EXT1, EXT2, EXTL1, EXTL2, EXTL3, EYA3, EYS, EZH2, EZR, F10, F11, F11R, F12, F13A1, F2, F2R, F2RL1, F2RL3, F3, F5, F7, F8, F8A3, F9, FAAH, FAAH2, FAAP20, FABP1, FABP2, FABP3
FABP4, FABP5, FABP7, FADD, FADS1, FADS6, FAF1, FAF2, FAH, FAHD2A, FAM110C, FAM111B, FAM114A1, FAM117A, FAM117B, FAM120A, FAM120AOS, FAM120B, FAM131A, FAM131B, FAM131C, FAM135A, FAM13A, FAM13C, FAM149A, FAM151A, FAM161B, FAM168A, FAM168B, FAM169A, FAM169BP, FAM171A1, FAM171A2, FAM171B, FAM174A, FAM177A1, FAM178B, FAM181A, FAM181B, FAM184A, FAM184B, FAM186A, FAM186B, FAM193A, FAM193B, FAM199X, FAM209A, FAM20A, FAM20C, FAM210A
FAM220A, FAM234A, FAM241A, FAM24A, FAM3B, FAM3C, FAM3D, FAM43A, FAM47B, FAM47C, FAM53A, FAM72C, FAM76A, FAM78B, FAM81A, FAM83B, FAM83C, FAM83E, FAM83F, FAM83H, FAM86B2, FAM89B, FAM91A1, FAM98A, FAM98B, FAM98C, FAN1, FANCA, FANCB, FANCD2, FANCE, FANCI, FANCM, FAP, FAR1, FARP1, FARP2, FARSA, FARSB, FAS, FASLG, FASN, FASTK, FASTKD1, FASTKD5, FAT1, FAT2, FAT3, FAT4, FAU
FBF1, FBL, FBLIM1, FBLN1, FBLN2, FBLN5, FBLN7, FBN1, FBN2, FBN3, FBP1, FBP2, FBRS, FBXL12, FBXL13, FBXL17, FBXL18, FBXL20, FBXL22, FBXL4, FBXL8, FBXO10, FBXO17, FBXO2, FBXO21, FBXO22, FBXO3, FBXO38, FBXO41, FBXO42, FBXO45, FBXO46, FBXO5, FBXO6, FBXO7, FBXW10B, FBXW2, FBXW7, FBXW8, FCAMR, FCAR, FCER1G, FCER2, FCGBP, FCGR1A, FCGR2B, FCGR2C, FCGR3A, FCGR3B, FCGRT
FCHO2, FCHSD2, FCMR, FCN1, FCN2, FCN3, FCRL5, FCRLA, FCRLB, FCSK, FDFT1, FDPS, FDXR, FEM1A, FEN1, FER, FERMT1, FERMT2, FERMT3, FERRY3, FES, FETUB, FEV, FEZF2, FFAR2, FGA, FGB, FGD2, FGD3, FGD4, FGD5, FGD6, FGF10, FGF11, FGF12, FGF13, FGF14, FGF16, FGF17, FGF18, FGF19, FGF2, FGF20, FGF21, FGF3, FGF5, FGF8, FGFBP1, FGFR1, FGFR2
FGFR3, FGFR4, FGFRL1, FGG, FGGY, FGL1, FGL2, FGR, FH, FHAD1, FHDC1, FHIT, FHL1, FHL2, FHL5, FHOD1, FHOD3, FIBP, FICD, FIG4, FIGNL1, FIGNL2, FILIP1, FIRRM, FIS1, FJX1, FKBP15, FKBP1A, FKBP1B, FKBP2, FKBP3, FKBP4, FKBP5, FKBP8, FKBPL, FLAD1, FLCN, FLG, FLG2, FLII, FLNA, FLNB, FLNC, FLOT1, FLOT2, FLRT2, FLRT3, FLT1, FLT3, FLT3LG
FLT4, FLVCR1, FLVCR2, FLYWCH2, FMN1, FMN2, FMNL1, FMNL2, FMNL3, FMO2, FMOD, FMR1, FN1, FN3K, FN3KRP, FNBP1, FNBP1L, FNBP4, FNDC1, FNDC3A, FNDC3B, FNDC7, FNIP2, FNTA, FNTB, FOCAD, FOLH1, FOLR1, FOLR2, FOSL1, FOXD2, FOXD3, FOXD4L1, FOXE1, FOXF1, FOXJ2, FOXK1, FOXK2, FOXM1, FOXN4, FOXO4, FOXP3, FOXS1, FPGS, FPGT, FRAS1, FREM1, FREM2, FREM3, FRK
FRMD3, FRMD4A, FRMD8, FRMPD1, FRMPD2, FRMPD3, FRMPD4, FRY, FRYL, FRZB, FSCN1, FSCN3, FSIP1, FSIP2, FST, FSTL1, FSTL3, FSTL4, FTCD, FTH1, FTL, FTO, FTSJ1, FTSJ3, FUBP1, FUBP3, FUCA1, FUCA2, FURIN, FUS, FUT2, FUT3, FUT6, FUT8, FUZ, FXR1, FXR2, FXYD2, FXYD3, FXYD5, FYB1, FYB2, FYCO1, FYN, FZD1, FZD10, FZD2, FZD6, FZD7, FZD8
FZD9, G3BP1, G3BP2, G6PC1, G6PC2, G6PD, GAA, GABARAP, GABARAPL1, GABARAPL2, GABBR1, GABBR2, GABPA, GABPB2, GABRA3, GABRA5, GABRB2, GABRD, GABRE, GABRG1, GABRR3, GADD45B, GAK, GAL, GAL3ST1, GAL3ST4, GALC, GALE, GALK1, GALK2, GALM, GALNS, GALNT1, GALNT10, GALNT12, GALNT13, GALNT16, GALNT18, GALNT2, GALNT3, GALNT4, GALNT5, GALNT6, GALNT7, GALNT8, GALT, GAMT, GAN, GANAB, GANC
GAP43, GAPDH, GAPDHS, GAPVD1, GAR1, GARIN1B, GARIN3, GARIN4, GARIN5B, GARS1, GART, GAS1, GAS2, GAS2L1, GAS2L3, GAS6, GAS7, GATA4, GATA6, GATD1, GATD3, GATM, GBA1, GBA3, GBE1, GBF1, GBP1, GBP2, GBP3, GBP5, GBP6, GBP7, GBX1, GC, GCA, GCAT, GCC1, GCC2, GCG, GCLC, GCLM, GCN1, GCNA, GCNT2, GCNT3, GCSAM, GDA, GDF1, GDF11, GDF15
GDF2, GDF3, GDF5, GDF7, GDF9, GDI1, GDI2, GDPD2, GDPD3, GDPD5, GEM, GEMIN2, GEMIN4, GEMIN5, GET3, GET4, GFAP, GFER, GFI1, GFI1B, GFM1, GFM2, GFOD2, GFPT1, GFPT2, GFRA1, GFRA2, GFRA3, GFRA4, GFRAL, GFUS, GGA1, GGA2, GGA3, GGACT, GGCT, GGCX, GGH, GGN, GGPS1, GGT1, GGT5, GGT6, GGT7, GGTLC1, GGTLC2, GH2, GHDC, GHITM, GHR
GHRH, GHRL, GID8, GIGYF1, GIMAP4, GIMAP5, GIMAP7, GIMAP8, GIPC1, GIPC2, GIPC3, GIPR, GIT1, GIT2, GJA1, GJB1, GJB3, GJB5, GJC1, GK, GK2, GK5, GKAP1, GLA, GLB1, GLB1L, GLB1L3, GLCCI1, GLCE, GLDC, GLG1, GLI2, GLIPR1, GLIPR2, GLIS2, GLMN, GLMP, GLO1, GLOD4, GLP1R, GLP2R, GLRA2, GLRX, GLRX3, GLS, GLS2, GLT8D1, GLT8D2, GLTP, GLUD1
GLUD2, GLUL, GLYAT, GLYR1, GM2A, GMCL1, GMDS, GMEB1, GMFB, GMFG, GMIP, GMPPA, GMPPB, GMPR, GMPR2, GMPS, GNA11, GNA12, GNA13, GNA14, GNA15, GNAI1, GNAI2, GNAI3, GNAL, GNAO1, GNAQ, GNAS, GNAT1, GNAT2, GNAT3, GNAZ, GNB1, GNB1L, GNB2, GNB3, GNB4, GNB5, GNE, GNG10, GNG11, GNG12, GNG2, GNG4, GNG5, GNG7, GNGT2, GNL1, GNL2, GNL3